Organism: Acinetobacter baylyi (strain ATCC 33305 / BD413 / ADP1)

Member: Benzoate 1,2-dioxygenase electron transfer component, gene benC (ACIAD1438), UniProt P07771, EC 1.18.1.3
  2 reduced [2Fe-2S]-[ferredoxin] + NAD(+) + H(+) = 2 oxidized [2Fe-2S]-[ferredoxin] + NADH [RHEA:16521]
  Cofactors: FAD, [2Fe-2S] cluster
  Function: Electron transfer component of benzoate 1,2-dioxygenase system.

Pathway: toluene degradation (xenobiotic degradation) in Acinetobacter baylyi (strain ATCC 33305 / BD413 / ADP1).
